Reaction: Reduced acceptor + all-trans-phytofluene = 15-cis-phytoene + Acceptor
Not balanced or not checked.
Compounds:
- Reduced acceptor (MNXM1102419; keggC:C00030)
- all-trans-phytofluene (MNXM1364456; chebi:28129), C40H62, charge 0, SMILES CC(C)=CCC/C(C)=C/CC/C(C)=C/C=C/C(C)=C/C=C/C=C(\C)CC/C=C(\C)CC/C=C(\C)CCC=C(C)C
- 15-cis-phytoene (MNXM1370262; chebi:27787), C40H64, charge 0, SMILES CC(C)=CCC/C(C)=C/CC/C(C)=C/CC/C(C)=C/C=C\C=C(/C)CC/C=C(\C)CC/C=C(\C)CCC=C(C)C
- Acceptor (MNXM8975; keggC:C00028)

The same reaction in each source database:
- KEGG: 15-cis-Phytoene + Acceptor <=> all-trans-Phytofluene + Reduced acceptor

Names: 15-cis-phytoene:acceptor oxidoreductase; phytoene desaturase (neurosporene-forming); phytoene desaturase (zeta-carotene-forming); phytoene desaturase (3,4-didehydrolycopene-forming); phytoene desaturase (lycopene-forming)
EC numbers: 1.3.99.28 (phytoene desaturase (neurosporene-forming)); 1.3.99.29 (phytoene desaturase (zeta-carotene-forming)); 1.3.99.30 (phytoene desaturase (3,4-didehydrolycopene-forming)); 1.3.99.31 (phytoene desaturase (lycopene-forming))
Source identifiers: KEGG R09692
MetaNetX MNXR113105
